Reaction: glycine + Acyl-CoA = CoA + an N-acylglycine
Not balanced or not checked.

The same reaction in each source database:
- ModelSEED: Glycine + Acyl-CoA = CoA + H+ + N-Acylglycine

Names: Acyl-CoA:glycine N-acyltransferase; R00395; glycine N-acyltransferase
EC numbers: 2.3.1.13 (glycine N-acyltransferase)
Source identifiers: ModelSEED rxn05835
MetaNetX MNXR146926
